# Lmo0031 regulon

Organism: Listeria innocua Clip11262
Source: RegPrecise 3
Regulator type: Transcription factor
Regulation mode: repressor
Size: 6 genes in 2 operons
Method: comparative genomics reconstruction; positions are relative to the first gene's start codon

Regulated operons:
- lmo0032-lmo0033-lmo0034-lmo0035. Sites: ATTTGGTAACGTTATCAAAA at -129 (score 7.1); ATTTGGTAACGTTACCAAAA at -34 (score 7.3). Genes: lmo0032 (lin0031): Putative sugar kinase, ROK family; lmo0033 (lin0032): glycosyl hydrolase, family 9; lmo0034 (lin0033): Putative sugar PTS system, IIC component; lmo0035 (lin0034): putative sugar-6-phosphate aminotransferase.
- lmo0031-lmo0030. Sites: TTTTGGTAACGTTACCAAAT at -187 (score 7.3); TTTTGATAACGTTACCAAAT at -92 (score 7.1). Genes: lmo0031 (lin0030): Putative sugar utilization transcriptional regulator LacI family; lmo0030 (lin0029): hydrolase, haloacid dehalogenase-like family.

Biological process: Sugar utilization
Regulator family: LacI
Regulator locus tag: lin0030
Regulog: Lmo0031 - Listeriaceae
